References for The Cell Wall (Outer Membrane) Porin-2 (PorA2) Family (TC 1.B.98)
============================================================

Dörner, U., B. Schiffler, M.A. Lanéelle, M. Daffé, and R. Benz. (2009). Identification of a cell-wall channel in the corynemycolic acid-free Gram-positive bacterium Corynebacterium amycolatum. Int Microbiol 12: 29-38.
Gupta, K.R., C.M. Gwin, K.C. Rahlwes, K.J. Biegas, C. Wang, J.H. Park, J. Liu, B.M. Swarts, Y.S. Morita, and E.H. Rego. (2022). An essential periplasmic protein coordinates lipid trafficking and is required for asymmetric polar growth in mycobacteria. Elife 11:.
Piselli, C., L. Benier, C. Koy, M.O. Glocker, and R. Benz. (2022). Cell wall channels of Rhodococcus species: identification and characterization of the cell wall channels of Rhodococcus corynebacteroides and Rhodococcus ruber. Eur Biophys. J. 51: 309-323.
Soltan Mohammadi, N., S. Mafakheri, N. Abdali, I. Bárcena-Uribarri, A. Tauch, and R. Benz. (2013). Identification and characterization of the channel-forming protein in the cell wall of Corynebacterium amycolatum. Biochim. Biophys. Acta. 1828: 2574-2582.